Gliogenic switch during brain development
hPSC-Derived Astrocytes at the Forefront of Translational Applications in Neurological Disorders. Vukasin M. Jovanovic, et al. Cells. 2024 Jun;13(11). PMC11172187, F1

Gliogenic switch during brain development. (A) During early brain development, RGCs, depicted in blue, emerge as the predominant cell type. They possess the ability to generate neurons (depicted in pink) and astrocytes (depicted in purple) in a temporally segregated manner. Moreover, aside from astrocytes and neurons, RGCs also generate oligodendrocytes and NG-2 glia, which are not illustrated in this image. (B) Intrinsic cell programs during the initiation of the gliogenic switch in RGCs are in part controlled by the activation of JAK/STAT by IL-6 family cytokines (depicted in red dots) secreted by nascent neurons (depicted in pink) and NOTCH ligands (blue dots) activating the NOTCH signaling pathway in RGCs. Additional factors implicated in astrogenesis include SOX9, which is closely associated with NFIA activity. Abbreviations used in this figure are defined in the list of abbreviations

Candidate Homo sapiens genes, from OCR of the figure and alias matching: NFIA, SOX9, HES1, GFAP
